MNXR171650: (S)-8-oxocitronellyl enol cyclase [(+)-cis,trans-nepetalactol-forming]

Reaction: cis-trans-nepetalactol = (S)-8-oxocitronellyl enol
Mass and charge balanced.
Compounds:
- cis-trans-nepetalactol (MNXM735328; chebi:71494), C10H16O2, charge 0, SMILES CC1=COC(O)[C@H]2[C@@H]1CC[C@@H]2C
- (S)-8-oxocitronellyl enol (MNXM747728; chebi:144481), C10H16O2, charge 0, SMILES C/C(C=O)=C\CC[C@H](C)/C=C/O
EC numbers: 5.5.1.34 ((+)-cis,trans-nepetalactol synthase)

The same reaction in each source database:
- KEGG R12520 ((S)-8-oxocitronellyl enol cyclase [(+)-cis,trans-nepetalactol-forming]): (S)-8-Oxocitronellyl enol <=> cis-trans-Nepetalactol
- MetaCyc RXN-20744: (S)-8-oxocitronellyl enol => (+)-cis,trans-nepetalactol
- Rhea 61416: (S)-8-oxocitronellyl enol = cis-trans-nepetalactol
